Targeting mitochondrial respiration and the BCL2 family in high‐grade MYC‐associated B‐cell lymphoma
Targeting mitochondrial respiration and the BCL2 family in high‐grade MYC‐associated B‐cell lymphoma. Giulio Donati, et al. Mol Oncol. 2022 Mar;16(5):1132-1152. PMC8895457, F7

Combinatorial targeting of OxPhos and BCL2‐family proteins in MYC‐associated lymphoma. Schematic summary of the pharmaco‐genetic interactions described in this work. Dashed arrows represent indirect effects; the connections between MYC, the integrated stress response (ISR), and the pro‐apoptotic BCL2 arm (thin arrows) were described in other studies (see text) and may further reinforce the sensitivity of MYC‐overexpressing cells to ETC inhibitors. Among a number of other pathways, MYC supports mitochondrial respiration (Oxphos): inhibition of this process, and in particular of ETC complex I by IACS‐010759 is synthetic‐lethal with MYC, pointing to Oxphos as an important effector in MYC‐induced tumorigenesis. Mechanistically, IACS‐010759 induces apoptosis through activation of the ISR and in particular its pro‐apoptotic effector CHOP and may independently impact BCL2‐family proteins. MYC sensitizes to apoptosis by modulating the expression of BCL2‐family members (and, not shown here, activation of the ARF/p53 pathway). Hence, the ISR and MYC activity converge on the BCL2 family to lower the apoptotic threshold upon IACS‐010759 treatment. This model provides a coherent rationale for the effects reported in this work, including (a) MYC‐induced sensitization of B cells to killing by IACS‐010759 and (b) the cooperative cytotoxic action of IACS‐010759 and BH3‐mimetic compounds, in particular venetoclax in MYC/BCL2 DHL cells, and S63845 in Mcl‐1‐expressing DLBCL and Burkitt’s lymphoma cells.

Possible Homo sapiens genes, matched automatically to the figure's text: MYC, BCL2, BAX
